Toluene degradation, toluene => benzoate
KEGG module M00538
Class: Pathway modules > Xenobiotics biodegradation > Aromatics degradation

## Reaction steps
Step 1: Toluene => Benzyl alcohol. Benzyl alcohol + 2 Oxidized ferredoxin + H2O <=> Toluene + Oxygen + 2 Reduced ferredoxin + 2 H+ (R02550, EC 1.14.15.26, 1.14.13.-); catalysed by toluene monooxygenase system protein A (tmoA, tbuA1, K15760), toluene monooxygenase system protein B (tmoB, tbuU, K15761), toluene monooxygenase system ferredoxin subunit (tmoC, tbuB, K15762), toluene monooxygenase system protein D (tmoD, tbuV, K15763), toluene monooxygenase system protein E (tmoE, tbuA2, K15764), toluene monooxygenase electron transfer component (tmoF, tbuC, K15765).
Step 2: Benzyl alcohol => Benzaldehyde. Benzyl alcohol + NAD+ <=> Benzaldehyde + NADH + H+ (R01763, EC 1.1.1.90); catalysed by aryl-alcohol dehydrogenase (K00055).
Step 3: Benzaldehyde => Benzoate. Benzaldehyde + NAD+ + H2O <=> Benzoate + NADH + H+ (R01419, EC 1.2.1.28); catalysed by benzaldehyde dehydrogenase (NAD) (xylC, K00141).

## Required orthologs, block by block
Step 1: complex of toluene monooxygenase system protein A (tmoA, tbuA1, K15760) + toluene monooxygenase system protein B (tmoB, tbuU, K15761) + optionally toluene monooxygenase system ferredoxin subunit (tmoC, tbuB, K15762) + toluene monooxygenase system protein D (tmoD, tbuV, K15763) + toluene monooxygenase system protein E (tmoE, tbuA2, K15764) + optionally toluene monooxygenase electron transfer component (tmoF, tbuC, K15765)
Step 2: aryl-alcohol dehydrogenase (K00055)
Step 3: benzaldehyde dehydrogenase (NAD) (xylC, K00141)

## Logical definition
K15760+K15761-K15762+K15763+K15764-K15765 K00055 K00141

## Organisms with the complete set
- 6 genomes: Bacteria 6
- Including Pseudoxanthomonas spadix, Cupriavidus necator N-1, Bradyrhizobium sp. BTAi1, Rhodococcus opacus PD630, Amycolatopsis acidiphila, Amycolatopsis rhabdoformis

## Pathways
- Toluene degradation (map00623)
- Metabolic pathways (map01100)
- Microbial metabolism in diverse environments (map01120)
- Degradation of aromatic compounds (map01220)

## Reaction modules
- RM003  Methyl to carboxyl conversion on aromatic ring
